Relations of Homo sapiens MIR574 in Comparative Toxicogenomics Database, through Pathway Commons

MIR574 is affected by 17beta-estradiol [PMID 24877718]; PhIP [PMID 24877718]; Resveratrol [PMID 20637737]; all-trans-retinoic acid [PMID 23284745]; biphenyl-4-amine [PMID 24857880]; butanal [PMID 26079696]; cisplatin [PMID 20145152, 21274007]; doxorubicin [PMID 26842497]; myclobutanil [PMID 23159985]; paracetamol [PMID 28545106]; paraquat [PMID 25314302]; pentanal [PMID 26079696]; potassium bromate [PMID 30559759]; propiconazole [PMID 23159985]; sodium arsenite [PMID 28972549, 34032870]; triadimefon [PMID 23159985].